# bifunctional apoptosis regulator
KEGG ortholog K15684
Symbol: BFAR

Functional classification:
* KEGG Orthology (KO) > Brite Hierarchies > Protein families: genetic information processing > Ubiquitin system
* Ubiquitin system > Ubiquitin ligases (E3) > Single Ring-finger type E3 > Other single Ring-finger type E3

Genes in model organisms:
* Homo sapiens (human): BFAR
* Mus musculus (house mouse): Bfar
* Rattus norvegicus (rat): Bfar

References:
* Rong J et al. Bifunctional apoptosis regulator (BAR), an endoplasmic reticulum (ER)-associated E3 ubiquitin ligase, modulates BI-1 protein stability and function in ER Stress. J Biol Chem 286:1453-63 (2011) doi:10.1074/jbc.M110.175232
* Roth W et al. Bifunctional apoptosis inhibitor (BAR) protects neurons from diverse cell death pathways. Cell Death Differ 10:1178-87 (2003) doi:10.1038/sj.cdd.4401287
